Category: Autistic Disorder
Organism: Homo sapiens
Source: DisGeNet, disease

Members (240):
- 2, ABAT, ACADSB, ACE, ADA, ADM, ADNP, ADRB2, ADSL, AGAP1, AHI1, APC, AQP4, AR, ASIC2, ASMT, ASTN2, ATP10A, AVP, AVPR1A, BCL2, BDNF, BTD, C4B, CACNA1C, CACNA1H, CADM1, CADPS2, CALCA, CAT, CDH10, CDH9, CHD8, CHRNA4, CHRNA7, CHRNB2, CNTN3, CNTN4, CNTNAP2, COMT, COP1, CP, CSMD3, CUL7, CYP19A1, DAB1, DAO, DHCR7, DHFR, DIPK2A
- DISC1, DIXDC1, DLGAP2, DLX1, DLX2, DOCK4, DPYD, DRD1, DRD3, EGF, EGR2, EIF4E, EN2, EXT1, FARP2, FBXO40, FMR1, FOXP2, FRMPD4, GABBR1, GABBR2, GABRA1, GABRA2, GABRA3, GABRA4, GABRA5, GABRB1, GABRB3, GAD1, GHR, GJA1, GLO1, GPR155, GPX1, GRIA1, GRIK2, GRIN2A, GRM8, GSTM1, GSTP1, GZMB, HDLBP, HLA-A, HLA-DRB1, HOXA1, HOXD11, HRAS, HTN1, HTR1B, HTR1D
- HTR2A, HTR3A, HTR3C, HTR5A, IFNG, IGF1, IGF2, IGFBP3, IL10, IL13, IL15, IL1RAPL1, IL1RN, IL2, IL4, IL5, IL6, IMMP2L, INPP1, ITGA4, ITGB3, JAKMIP1, JMJD1C, KCNMA1, KDM5C, LAMB1, LASP1, LEP, LZTR1, MACROD2, MAGEL2, MAOA, MAOB, MARK1, MBD3, MBD4, MCC, MECP2, MEF2C, MET, MIF, MTF1, MTHFR, MYO1D, NBEA, NF1, NLGN1, NLGN3, NLGN4X, NOS2
- NPAS2, NRCAM, NRP2, NRXN1, NSD1, NTF3, NTF4, NTRK2, OXT, OXTR, PASK, PAX6, PCDH10, PDE4A, PDE4B, PECAM1, PER1, PIK3CG, PITX1, PLA2G4A, PLAUR, PLD5, POMC, PON1, POU6F2, PRF1, PRKCB, PRKN, PRL, PRLR, PTCHD1, PTEN, PTGS2, RAB11FIP5, RAB39B, RBFOX1, REEP3, RELN, RIMS1, RNF8, ROBO1, ROBO2, ROBO3, ROBO4, RORA, RPL10, SCAMP5, SCN7A, SCT, SEMA5A
- SERPINE1, SEZ6L2, SHANK1, SHANK2, SHANK3, SLC19A1, SLC1A3, SLC25A12, SLC40A1, SLC6A4, SLC6A8, SLC9A9, SND1, SNRPN, SNTG2, ST8SIA2, STATH, STK39, STX1A, STXBP6, SYNGAP1, TAF1C, TCN2, TDO2, TF, TMLHE, TNFRSF1B, TPH2, TSC1, TSC2, UBE2H, UBE3A, UPB1, VIP, VLDLR, VWA8, WNT2, XDH, XPC, ZMYND11